Regulon: LexA regulon
Organism: Rhizobium sp. NGR234
Source: RegPrecise 3
Regulator type: Transcription factor
Regulation mode: repressor
Size: 18 genes in 16 operons
Method: comparative genomics reconstruction; positions are relative to the first gene's start codon
Biological process: SOS response
Effector: DNA damage
Regulator family: LexA
Regulator locus tag: NGR_c15070
Regulog: LexA - Rhizobiales

Regulated operons:
Operon imuA-imuB-dnaE2
  Site: GAACATAACATGAAC at -36 (score 1.8)
  imuA (NGR_c31880): Predicted RecA/RadA recombinase
  imuB (NGR_c31870): DNA polymerase-like protein PA0670
  dnaE2 (NGR_c31860): DNA polymerase III alpha subunit (EC 2.7.7.7)
Operon lexA
  Site: GTTCTTGATTTGTTT at 18 (score 5.5)
  lexA (NGR_c15070): SOS-response repressor and protease LexA (EC 3.4.21.88)
Operon uvrA
  Site: GTTCTTTCTTTGTTC at -141 (score 5.5)
  uvrA (NGR_c15570): Excinuclease ABC subunit A
Operon PF04055
  Site: GTTCTTGCTTTGTTC at -81 (score 5.6)
  PF04055 (NGR_c04530): Radical SAM domain protein
Operon uvrD
  Site: GAATAAAAGAAGAAC at -58 (score 0.3)
  uvrD (NGR_c20770): ATP-dependent DNA helicase II
Operon dnaE
  Site: GAACAAAAAAAGAAC at -254 (score 0.8)
  dnaE (NGR_c10730): DNA polymerase III alpha subunit (EC 2.7.7.7)
Operon recA
  Sites: GAACAGGAATCGAAC at -142 (score 2.1); GAACAAAACATGTAC at -74 (score 1.9)
  recA (NGR_c16470): Recombinase A
Operon uvrD2
  Site: GTTCCTTATCCGTTC at -90 (score 4.6)
  uvrD2 (NGR_b14150): ATP-dependent DNA helicase II
Operon parE
  Site: ATTCGCCTTTTGTTC at -134 (score 4.6)
  parE (NGR_c12710): Topoisomerase IV subunit B (EC 5.99.1.-)
Operon uvrB
  Site: GTTTCCCTTTTGTAC at -61 (score 4.5)
  uvrB (NGR_c17500): Excinuclease ABC subunit B
Operon rna
  Site: GTTCTCGTTATGTTT at -30 (score 5.1)
  rna (NGR_c21340): Ribonuclease T2
Operon dinP
  Site: GTTCAACATTTGTTC at -143 (score 5)
  dinP (NGR_c10750): DNA polymerase IV (EC 2.7.7.7)
Operon ruvC
  Site: GTTTTTGTTTTGTTC at -58 (score 5.4)
  ruvC (NGR_c27930): Crossover junction endodeoxyribonuclease RuvC (EC 3.1.22.4)
Operon yifB
  Site: GTTCTATTATTGTTC at -97 (score 4.8)
  yifB (NGR_c36840): Conserved hypothetical protein
Operon rmuC
  Site: GTTCTTGTTTTGATC at -50 (score 5.3)
  rmuC (NGR_c00550): DNA recombination protein RmuC
Operon ssb
  Site: GAACAAAGAAAGAAC at -157 (score 0.5)
  ssb (NGR_c15580): Single-stranded DNA-binding protein
